NAD+ + Succinate semialdehyde + H2O = NADH + Succinic acid ( Glutamic acid and Glutamine metabolism )

Organism: Homo sapiens
Source: INOH (Pathway Commons 12) MI0025460

Steps:

Reaction 1: Oxidation/reduction
Reaction: H2O + NAD+ + Succinate semialdehyde <=> NADH + Succinic acid
Takes place in: cell
Catalysed by: ALDH5A1
Where:
  Succinate semialdehyde = succinic semialdehyde
Follows, from another pathway: 2-Oxo-glutaric acid + 4-Amino-butanoic acid = L-Glutamic acid + Succinate semialdehyde ( Glutamic acid and Glutamine metabolism )

Members (1): ALDH5A1